Rotenone (cpd04758) in ModelSEED biochemistry

formula C23H22O6, charge 0, mass 394.0; SMILES C=C(C)[C@H]1Cc2c(ccc3c2O[C@@H]2COc4cc(OC)c(OC)cc4[C@@H]2C3=O)O1; InChIKey JUVIOZPCNVVQFO-HBGVWJBISA-N

KEGG C07593; MetaCyc CPD-5741

Formed in:
- Calycosin <=> Rotenone (rxn07558)
- rot-2'-enonate => 2 H+ + Rotenone (rxn25338)
- H+ + Acceptor + rot-2'-enonate <=> Rotenone + Donor-H2 (rxn43668)
Consumed in:
- Rotenone => 12a-Hydroxyrotenone (rxn21496)
- Rotenone => 3'-hydroxyrotenone (rxn25339)
- O2 + Rotenone + Donor-H2 <=> H2O + Acceptor + 3'-hydroxyrotenone (rxn45513)